Category: T-ALL
Organism: Homo sapiens
Source: CancerGeneCensus, tumour types somatic

Members (19):
1. BCL11B, CCNC, CNOT3, DNM2, LCK, LMO2, LYL1, OLIG2, PTPRC, RAP1GDS1, RPL10, RPL5, SET, STIL, TAL2, TLX1, TLX3, TRA, TRB